N-nitroso-tris-chloroethylurea (part 2 of 4)
Mus musculus, Comparative Toxicogenomics Database, MeSH C572573

- [N-nitroso-tris-chloroethylurea co-treated with XL147] results in decreased expression of CYP2E1 mRNA (PMID 27935865)
- [N-nitroso-tris-chloroethylurea co-treated with Pioglitazone] results in decreased expression of CYP2G1 mRNA (PMID 27935865)
- [N-nitroso-tris-chloroethylurea co-treated with Pioglitazone] results in decreased expression of CYP4A12A mRNA (PMID 27935865)
- [N-nitroso-tris-chloroethylurea co-treated with XL147] results in decreased expression of CYP4A12A mRNA (PMID 27935865)
- [N-nitroso-tris-chloroethylurea co-treated with XL147] results in increased expression of CYP4F18 mRNA (PMID 27935865)
- [N-nitroso-tris-chloroethylurea co-treated with Pioglitazone] results in decreased expression of CYP4F40 mRNA (PMID 27935865)
- [N-nitroso-tris-chloroethylurea co-treated with XL147] results in decreased expression of CYS1 mRNA (PMID 27935865)
- [N-nitroso-tris-chloroethylurea co-treated with Pioglitazone] results in decreased expression of DCAF12L1 mRNA (PMID 27935865)
- [N-nitroso-tris-chloroethylurea co-treated with XL147] results in decreased expression of DCAF12L1 mRNA (PMID 27935865)
- [N-nitroso-tris-chloroethylurea co-treated with XL147] results in decreased expression of DCHS1 mRNA (PMID 27935865)
- [N-nitroso-tris-chloroethylurea co-treated with Pioglitazone] results in decreased expression of DCPP1 mRNA (PMID 27935865)
- [N-nitroso-tris-chloroethylurea co-treated with XL147] results in decreased expression of DCPP1 mRNA (PMID 27935865)
- [N-nitroso-tris-chloroethylurea co-treated with Pioglitazone] results in decreased expression of DCPP2 mRNA (PMID 27935865)
- [N-nitroso-tris-chloroethylurea co-treated with XL147] results in decreased expression of DCPP2 mRNA (PMID 27935865)
- [N-nitroso-tris-chloroethylurea co-treated with Pioglitazone] results in decreased expression of DCPP3 mRNA (PMID 27935865)
- [N-nitroso-tris-chloroethylurea co-treated with XL147] results in decreased expression of DCPP3 mRNA (PMID 27935865)
- [N-nitroso-tris-chloroethylurea co-treated with Pioglitazone] results in decreased expression of DDAH1 mRNA (PMID 27935865)
- [N-nitroso-tris-chloroethylurea co-treated with Pioglitazone] results in increased expression of DEFB3 mRNA (PMID 27935865)
- [N-nitroso-tris-chloroethylurea co-treated with XL147] results in increased expression of DEFB3 mRNA (PMID 27935865)
- [N-nitroso-tris-chloroethylurea co-treated with XL147] results in increased expression of DEGS2 mRNA (PMID 27935865)
- [N-nitroso-tris-chloroethylurea co-treated with Pioglitazone] results in decreased expression of DERL3 mRNA (PMID 27935865)
- [N-nitroso-tris-chloroethylurea co-treated with XL147] results in decreased expression of DERL3 mRNA (PMID 27935865)
- [N-nitroso-tris-chloroethylurea co-treated with Pioglitazone] results in decreased expression of DES mRNA (PMID 27935865)
- [N-nitroso-tris-chloroethylurea co-treated with Pioglitazone] results in decreased expression of DEUP1 mRNA (PMID 27935865)
- XL147 inhibits the reaction [N-nitroso-tris-chloroethylurea results in increased expression of DHDH mRNA] (PMID 29891994)
- [N-nitroso-tris-chloroethylurea co-treated with Pioglitazone] results in decreased expression of DHRS7C mRNA (PMID 27935865)
- [N-nitroso-tris-chloroethylurea co-treated with Pioglitazone] results in decreased expression of DMBT1 mRNA (PMID 27935865)
- [N-nitroso-tris-chloroethylurea co-treated with XL147] results in decreased expression of DMBT1 mRNA (PMID 27935865)
- XL147 inhibits the reaction [N-nitroso-tris-chloroethylurea results in increased expression of DMBT1 mRNA] (PMID 29891994)
- [N-nitroso-tris-chloroethylurea co-treated with XL147] results in decreased expression of DMRTA1 mRNA (PMID 27935865)
- [N-nitroso-tris-chloroethylurea co-treated with Pioglitazone] results in decreased expression of DNAH8 mRNA (PMID 27935865)
- [N-nitroso-tris-chloroethylurea co-treated with Pioglitazone] results in decreased expression of DNER mRNA (PMID 27935865)
- [N-nitroso-tris-chloroethylurea co-treated with Pioglitazone] results in increased expression of DNMT3AOS mRNA (PMID 27935865)
- [N-nitroso-tris-chloroethylurea co-treated with Pioglitazone] results in decreased expression of DPT mRNA (PMID 27935865)
- [N-nitroso-tris-chloroethylurea co-treated with XL147] results in decreased expression of DPT mRNA (PMID 27935865)
- [N-nitroso-tris-chloroethylurea co-treated with Pioglitazone] results in decreased expression of DPY19L2 mRNA (PMID 27935865)
- [N-nitroso-tris-chloroethylurea co-treated with Pioglitazone] results in decreased expression of DRD1 mRNA (PMID 27935865)
- [N-nitroso-tris-chloroethylurea co-treated with XL147] results in decreased expression of DRD1 mRNA (PMID 27935865)
- [N-nitroso-tris-chloroethylurea co-treated with Pioglitazone] results in decreased expression of DUSP26 mRNA (PMID 27935865)
- [N-nitroso-tris-chloroethylurea co-treated with Pioglitazone] results in decreased expression of EDDM3B mRNA (PMID 27935865)
- [N-nitroso-tris-chloroethylurea co-treated with XL147] results in decreased expression of EDN3 mRNA (PMID 27935865)
- [N-nitroso-tris-chloroethylurea co-treated with Pioglitazone] results in decreased expression of EEF1A2 mRNA (PMID 27935865)
- XL147 inhibits the reaction [N-nitroso-tris-chloroethylurea results in increased expression of EEF1A2 mRNA] (PMID 29891994)
- [N-nitroso-tris-chloroethylurea co-treated with Pioglitazone] results in decreased expression of EGF mRNA (PMID 27935865)
- [N-nitroso-tris-chloroethylurea co-treated with XL147] results in decreased expression of EGF mRNA (PMID 27935865)
- [N-nitroso-tris-chloroethylurea co-treated with Pioglitazone] results in decreased expression of EGFLAM mRNA (PMID 27935865)
- [N-nitroso-tris-chloroethylurea co-treated with Pioglitazone] results in decreased expression of ENO3 mRNA (PMID 27935865)
- [N-nitroso-tris-chloroethylurea co-treated with Pioglitazone] results in increased expression of EPGN mRNA (PMID 27935865)
- [N-nitroso-tris-chloroethylurea co-treated with Pioglitazone] results in decreased expression of EPHA3 mRNA (PMID 27935865)
- [N-nitroso-tris-chloroethylurea co-treated with XL147] results in decreased expression of EPHA3 mRNA (PMID 27935865)
- [N-nitroso-tris-chloroethylurea co-treated with Pioglitazone] results in decreased expression of EPHA5 mRNA (PMID 27935865)
- [N-nitroso-tris-chloroethylurea co-treated with XL147] results in decreased expression of EPHA5 mRNA (PMID 27935865)
- [N-nitroso-tris-chloroethylurea co-treated with Pioglitazone] results in decreased expression of EPYC mRNA (PMID 27935865)
- [N-nitroso-tris-chloroethylurea co-treated with XL147] results in decreased expression of EPYC mRNA (PMID 27935865)
- [N-nitroso-tris-chloroethylurea co-treated with Pioglitazone] results in increased expression of F10 mRNA (PMID 27935865)
- XL147 inhibits the reaction [N-nitroso-tris-chloroethylurea results in increased expression of F2RL1 mRNA] (PMID 29891994)
- [N-nitroso-tris-chloroethylurea co-treated with XL147] results in decreased expression of F2RL3 mRNA (PMID 27935865)
- XL147 inhibits the reaction [N-nitroso-tris-chloroethylurea results in increased expression of F3 mRNA] (PMID 29891994)
- [N-nitroso-tris-chloroethylurea co-treated with Pioglitazone] results in decreased expression of FABP3 mRNA (PMID 27935865)
- [N-nitroso-tris-chloroethylurea co-treated with XL147] results in decreased expression of FAM13C mRNA (PMID 27935865)
- [N-nitroso-tris-chloroethylurea co-treated with Pioglitazone] results in decreased expression of FAM171B mRNA (PMID 27935865)
- [N-nitroso-tris-chloroethylurea co-treated with Pioglitazone] results in decreased expression of FAM184B mRNA (PMID 27935865)
- [N-nitroso-tris-chloroethylurea co-treated with Pioglitazone] results in decreased expression of FAM240B mRNA (PMID 27935865)
- [N-nitroso-tris-chloroethylurea co-treated with XL147] results in decreased expression of FAM240B mRNA (PMID 27935865)
- [N-nitroso-tris-chloroethylurea co-treated with Pioglitazone] results in decreased expression of FAM47E mRNA (PMID 27935865)
- XL147 inhibits the reaction [N-nitroso-tris-chloroethylurea results in increased expression of FAT2 mRNA] (PMID 29891994)
- [N-nitroso-tris-chloroethylurea co-treated with Pioglitazone] results in decreased expression of FAT4 mRNA (PMID 27935865)
- [N-nitroso-tris-chloroethylurea co-treated with Pioglitazone] results in decreased expression of FBLN7 mRNA (PMID 27935865)
- [N-nitroso-tris-chloroethylurea co-treated with XL147] results in decreased expression of FBLN7 mRNA (PMID 27935865)
- [N-nitroso-tris-chloroethylurea co-treated with Pioglitazone] results in decreased expression of FBXL16 mRNA (PMID 27935865)
- [N-nitroso-tris-chloroethylurea co-treated with Pioglitazone] results in decreased expression of FBXO40 mRNA (PMID 27935865)
- [N-nitroso-tris-chloroethylurea co-treated with XL147] results in decreased expression of FBXO40 mRNA (PMID 27935865)
- [N-nitroso-tris-chloroethylurea co-treated with Pioglitazone] results in decreased expression of FBXO43 mRNA (PMID 27935865)
- [N-nitroso-tris-chloroethylurea co-treated with XL147] results in decreased expression of FCRL2 mRNA (PMID 27935865)
- [N-nitroso-tris-chloroethylurea co-treated with Pioglitazone] results in decreased expression of FGF7 mRNA (PMID 27935865)
- [N-nitroso-tris-chloroethylurea co-treated with Pioglitazone] results in decreased expression of FGL1 mRNA (PMID 27935865)
- XL147 inhibits the reaction [N-nitroso-tris-chloroethylurea results in increased expression of FHOD3 mRNA] (PMID 29891994)
- [N-nitroso-tris-chloroethylurea co-treated with Pioglitazone] results in decreased expression of FILIP1 mRNA (PMID 27935865)
- [N-nitroso-tris-chloroethylurea co-treated with Pioglitazone] results in decreased expression of FLNC mRNA (PMID 27935865)
- [N-nitroso-tris-chloroethylurea co-treated with Pioglitazone] results in decreased expression of FNDC5 mRNA (PMID 27935865)
- [N-nitroso-tris-chloroethylurea co-treated with Pioglitazone] results in increased expression of FOSB mRNA (PMID 27935865)
- [N-nitroso-tris-chloroethylurea co-treated with Pioglitazone] results in increased expression of FOSL1 mRNA (PMID 27935865)
- [N-nitroso-tris-chloroethylurea co-treated with Pioglitazone] results in decreased expression of FOXN4 mRNA (PMID 27935865)
- [N-nitroso-tris-chloroethylurea co-treated with XL147] results in decreased expression of FOXN4 mRNA (PMID 27935865)
- [N-nitroso-tris-chloroethylurea co-treated with XL147] results in increased expression of FPR2 mRNA (PMID 27935865)
- [N-nitroso-tris-chloroethylurea co-treated with XL147] results in decreased expression of FREM1 mRNA (PMID 27935865)
- [N-nitroso-tris-chloroethylurea co-treated with XL147] results in decreased expression of FRMPD4 mRNA (PMID 27935865)
- [N-nitroso-tris-chloroethylurea co-treated with Pioglitazone] results in decreased expression of FRZB mRNA (PMID 27935865)
- [N-nitroso-tris-chloroethylurea co-treated with XL147] results in decreased expression of FRZB mRNA (PMID 27935865)
- [N-nitroso-tris-chloroethylurea co-treated with Pioglitazone] results in decreased expression of FSD2 mRNA (PMID 27935865)
- [N-nitroso-tris-chloroethylurea co-treated with Pioglitazone] results in decreased expression of FXYD1 mRNA (PMID 27935865)
- [N-nitroso-tris-chloroethylurea co-treated with Pioglitazone] results in decreased expression of GABRA3 mRNA (PMID 27935865)
- [N-nitroso-tris-chloroethylurea co-treated with Pioglitazone] results in decreased expression of GABRA4 mRNA (PMID 27935865)
- [N-nitroso-tris-chloroethylurea co-treated with XL147] results in decreased expression of GABRA4 mRNA (PMID 27935865)
- [N-nitroso-tris-chloroethylurea co-treated with XL147] results in increased expression of GAL3ST2 mRNA (PMID 27935865)
- [N-nitroso-tris-chloroethylurea co-treated with Pioglitazone] results in decreased expression of GALNT16 mRNA (PMID 27935865)
- [N-nitroso-tris-chloroethylurea co-treated with Pioglitazone] results in decreased expression of GALNT17 mRNA (PMID 27935865)
- [N-nitroso-tris-chloroethylurea co-treated with Pioglitazone] results in increased expression of GALNT9 mRNA (PMID 27935865)
- [N-nitroso-tris-chloroethylurea co-treated with XL147] results in decreased expression of GASK1A mRNA (PMID 27935865)
- [N-nitroso-tris-chloroethylurea co-treated with Pioglitazone] results in decreased expression of GBP10 mRNA (PMID 27935865)
- [N-nitroso-tris-chloroethylurea co-treated with XL147] results in increased expression of GCNT4 mRNA (PMID 27935865)
- [N-nitroso-tris-chloroethylurea co-treated with XL147] results in decreased expression of GDF10 mRNA (PMID 27935865)
- [N-nitroso-tris-chloroethylurea co-treated with Pioglitazone] results in increased expression of GDF15 mRNA (PMID 27935865)
- [N-nitroso-tris-chloroethylurea co-treated with Pioglitazone] results in decreased expression of GFRA1 mRNA (PMID 27935865)
- [N-nitroso-tris-chloroethylurea co-treated with XL147] results in decreased expression of GFRA3 mRNA (PMID 27935865)
- [N-nitroso-tris-chloroethylurea co-treated with XL147] results in decreased expression of GJA3 mRNA (PMID 27935865)
- [N-nitroso-tris-chloroethylurea co-treated with Pioglitazone] results in decreased expression of GLDN mRNA (PMID 27935865)
- [N-nitroso-tris-chloroethylurea co-treated with Pioglitazone] results in increased expression of GLYCAM1 mRNA (PMID 27935865)
- [N-nitroso-tris-chloroethylurea co-treated with Pioglitazone] results in decreased expression of GMNC mRNA (PMID 27935865)
- [N-nitroso-tris-chloroethylurea co-treated with Pioglitazone] results in decreased expression of GNAT3 mRNA (PMID 27935865)
- [N-nitroso-tris-chloroethylurea co-treated with Pioglitazone] results in decreased expression of GOT1L1 mRNA (PMID 27935865)
- [N-nitroso-tris-chloroethylurea co-treated with Pioglitazone] results in decreased expression of GP2 mRNA (PMID 27935865)
- [N-nitroso-tris-chloroethylurea co-treated with Pioglitazone] results in decreased expression of GPIHBP1 mRNA (PMID 27935865)
- [N-nitroso-tris-chloroethylurea co-treated with Pioglitazone] results in decreased expression of GPM6A mRNA (PMID 27935865)
- [N-nitroso-tris-chloroethylurea co-treated with Pioglitazone] results in increased expression of GPR84 mRNA (PMID 27935865)
- [N-nitroso-tris-chloroethylurea co-treated with Pioglitazone] results in decreased expression of GPRASP2 mRNA (PMID 27935865)
- [N-nitroso-tris-chloroethylurea co-treated with XL147] results in decreased expression of GPRASP2 mRNA (PMID 27935865)
- [N-nitroso-tris-chloroethylurea co-treated with Pioglitazone] results in increased expression of GRM4 mRNA (PMID 27935865)
- XL147 inhibits the reaction [N-nitroso-tris-chloroethylurea results in increased expression of GSTK1 mRNA] (PMID 29891994)
- [N-nitroso-tris-chloroethylurea co-treated with Pioglitazone] results in decreased expression of GSTT1 mRNA (PMID 27935865)
- XL147 inhibits the reaction [N-nitroso-tris-chloroethylurea results in increased expression of GSTZ1 mRNA] (PMID 29891994)
- [N-nitroso-tris-chloroethylurea co-treated with Pioglitazone] results in decreased expression of GUCY1A1 mRNA (PMID 27935865)
- [N-nitroso-tris-chloroethylurea co-treated with Pioglitazone] results in decreased expression of HECW1 mRNA (PMID 27935865)
- XL147 inhibits the reaction [N-nitroso-tris-chloroethylurea results in increased expression of HES1 mRNA] (PMID 29891994)
- [N-nitroso-tris-chloroethylurea co-treated with Pioglitazone] results in decreased expression of HHATL mRNA (PMID 27935865)
- [N-nitroso-tris-chloroethylurea co-treated with Pioglitazone] results in decreased expression of HHIP mRNA (PMID 27935865)
- [N-nitroso-tris-chloroethylurea co-treated with XL147] results in decreased expression of HHIP mRNA (PMID 27935865)
- [N-nitroso-tris-chloroethylurea co-treated with Pioglitazone] results in decreased expression of HJV mRNA (PMID 27935865)
- [N-nitroso-tris-chloroethylurea co-treated with Pioglitazone] results in decreased expression of HPSE2 mRNA (PMID 27935865)
- [N-nitroso-tris-chloroethylurea co-treated with Pioglitazone] results in decreased expression of HRC mRNA (PMID 27935865)
- XL147 inhibits the reaction [N-nitroso-tris-chloroethylurea results in increased expression of HSD17B8 mRNA] (PMID 29891994)
- [N-nitroso-tris-chloroethylurea co-treated with Pioglitazone] results in decreased expression of HSPA12B mRNA (PMID 27935865)
- [N-nitroso-tris-chloroethylurea co-treated with Pioglitazone] results in decreased expression of HSPB7 mRNA (PMID 27935865)
- [N-nitroso-tris-chloroethylurea co-treated with Pioglitazone] results in increased expression of HTR2B mRNA (PMID 27935865)
- [N-nitroso-tris-chloroethylurea co-treated with XL147] results in increased expression of HTR2B mRNA (PMID 27935865)
- XL147 inhibits the reaction [N-nitroso-tris-chloroethylurea results in increased expression of IDH2 mRNA] (PMID 29891994)
- [N-nitroso-tris-chloroethylurea co-treated with XL147] results in decreased expression of IDO1 mRNA (PMID 27935865)
- XL147 inhibits the reaction [N-nitroso-tris-chloroethylurea results in increased expression of IFI27L2 mRNA] (PMID 29891994)
- [N-nitroso-tris-chloroethylurea co-treated with Pioglitazone] results in increased expression of IFITM6 mRNA (PMID 27935865)
- [N-nitroso-tris-chloroethylurea co-treated with XL147] results in increased expression of IFITM6 mRNA (PMID 27935865)
- [N-nitroso-tris-chloroethylurea co-treated with XL147] results in increased expression of IGLL1 mRNA (PMID 27935865)
- [N-nitroso-tris-chloroethylurea co-treated with Pioglitazone] results in decreased expression of IGSF10 mRNA (PMID 27935865)
- [N-nitroso-tris-chloroethylurea co-treated with XL147] results in decreased expression of IIGP1 mRNA (PMID 27935865)
- [N-nitroso-tris-chloroethylurea co-treated with XL147] results in increased expression of IL19 mRNA (PMID 27935865)
- [N-nitroso-tris-chloroethylurea co-treated with XL147] results in increased expression of IL1B mRNA (PMID 27935865)
- [N-nitroso-tris-chloroethylurea co-treated with Pioglitazone] results in increased expression of IL23A mRNA (PMID 27935865)
- [N-nitroso-tris-chloroethylurea co-treated with Pioglitazone] results in increased expression of IL24 mRNA (PMID 27935865)
- [N-nitroso-tris-chloroethylurea co-treated with Pioglitazone] results in decreased expression of INMT mRNA (PMID 27935865)
- [N-nitroso-tris-chloroethylurea co-treated with XL147] results in decreased expression of INMT mRNA (PMID 27935865)
- [N-nitroso-tris-chloroethylurea co-treated with Pioglitazone] results in decreased expression of INSYN2B mRNA (PMID 27935865)
- [N-nitroso-tris-chloroethylurea co-treated with Pioglitazone] results in decreased expression of IQCH mRNA (PMID 27935865)
- [N-nitroso-tris-chloroethylurea co-treated with Pioglitazone] results in decreased expression of IRAG1 mRNA (PMID 27935865)
- XL147 inhibits the reaction [N-nitroso-tris-chloroethylurea results in increased expression of IRF7 mRNA] (PMID 29891994)
- XL147 inhibits the reaction [N-nitroso-tris-chloroethylurea results in increased expression of IRS2 mRNA] (PMID 29891994)
- XL147 inhibits the reaction [N-nitroso-tris-chloroethylurea results in increased expression of ISG15 mRNA] (PMID 29891994)
- [N-nitroso-tris-chloroethylurea co-treated with Pioglitazone] results in decreased expression of ITGA8 mRNA (PMID 27935865)
- [N-nitroso-tris-chloroethylurea co-treated with Pioglitazone] results in decreased expression of ITGB1BP2 mRNA (PMID 27935865)
- [N-nitroso-tris-chloroethylurea co-treated with Pioglitazone] results in decreased expression of ITIH2 mRNA (PMID 27935865)
- XL147 inhibits the reaction [N-nitroso-tris-chloroethylurea results in increased expression of ITPR1 mRNA] (PMID 29891994)
- XL147 inhibits the reaction [N-nitroso-tris-chloroethylurea results in increased expression of ITPR3 mRNA] (PMID 29891994)
- [N-nitroso-tris-chloroethylurea co-treated with Pioglitazone] results in decreased expression of JCHAIN mRNA (PMID 27935865)
- [N-nitroso-tris-chloroethylurea co-treated with XL147] results in decreased expression of JCHAIN mRNA (PMID 27935865)
- [N-nitroso-tris-chloroethylurea co-treated with Pioglitazone] results in decreased expression of JPH2 mRNA (PMID 27935865)
- [N-nitroso-tris-chloroethylurea co-treated with Pioglitazone] results in decreased expression of JSRP1 mRNA (PMID 27935865)
- [N-nitroso-tris-chloroethylurea co-treated with Pioglitazone] results in decreased expression of KANK4 mRNA (PMID 27935865)
- [N-nitroso-tris-chloroethylurea co-treated with XL147] results in decreased expression of KANK4 mRNA (PMID 27935865)
- [N-nitroso-tris-chloroethylurea co-treated with XL147] results in decreased expression of KBTBD12 mRNA (PMID 27935865)
- [N-nitroso-tris-chloroethylurea co-treated with XL147] results in decreased expression of KCNA1 mRNA (PMID 27935865)
- [N-nitroso-tris-chloroethylurea co-treated with Pioglitazone] results in decreased expression of KCNB1 mRNA (PMID 27935865)
- [N-nitroso-tris-chloroethylurea co-treated with Pioglitazone] results in decreased expression of KCNC4 mRNA (PMID 27935865)
- [N-nitroso-tris-chloroethylurea co-treated with Pioglitazone] results in decreased expression of KCND3 mRNA (PMID 27935865)
- [N-nitroso-tris-chloroethylurea co-treated with Pioglitazone] results in decreased expression of KCNJ11 mRNA (PMID 27935865)
- [N-nitroso-tris-chloroethylurea co-treated with Pioglitazone] results in decreased expression of KCNJ13 mRNA (PMID 27935865)
- [N-nitroso-tris-chloroethylurea co-treated with XL147] results in decreased expression of KCNMA1 mRNA (PMID 27935865)
- [N-nitroso-tris-chloroethylurea co-treated with Pioglitazone] results in decreased expression of KLHL13 mRNA (PMID 27935865)
- [N-nitroso-tris-chloroethylurea co-treated with XL147] results in decreased expression of KLHL13 mRNA (PMID 27935865)
- [N-nitroso-tris-chloroethylurea co-treated with Pioglitazone] results in decreased expression of KLHL31 mRNA (PMID 27935865)
- [N-nitroso-tris-chloroethylurea co-treated with XL147] results in decreased expression of KLHL33 mRNA (PMID 27935865)
- [N-nitroso-tris-chloroethylurea co-treated with XL147] results in decreased expression of KLHL4 mRNA (PMID 27935865)
- [N-nitroso-tris-chloroethylurea co-treated with Pioglitazone] results in decreased expression of KLHL40 mRNA (PMID 27935865)
- [N-nitroso-tris-chloroethylurea co-treated with Pioglitazone] results in decreased expression of KLHL41 mRNA (PMID 27935865)
- [N-nitroso-tris-chloroethylurea co-treated with Pioglitazone] results in increased expression of KLK6 mRNA (PMID 27935865)
- [N-nitroso-tris-chloroethylurea co-treated with XL147] results in increased expression of KLK6 mRNA (PMID 27935865)
- [N-nitroso-tris-chloroethylurea co-treated with XL147] results in increased expression of KNG2 mRNA (PMID 27935865)
- [N-nitroso-tris-chloroethylurea co-treated with Pioglitazone] results in increased expression of KRT16 mRNA (PMID 27935865)
- [N-nitroso-tris-chloroethylurea co-treated with XL147] results in increased expression of KRT16 mRNA (PMID 27935865)
- [N-nitroso-tris-chloroethylurea co-treated with Pioglitazone] results in increased expression of KRT20 mRNA (PMID 27935865)
- [N-nitroso-tris-chloroethylurea co-treated with Pioglitazone] results in increased expression of KRT42 mRNA (PMID 27935865)
- [N-nitroso-tris-chloroethylurea co-treated with Pioglitazone] results in increased expression of KRT6B mRNA (PMID 27935865)
- [N-nitroso-tris-chloroethylurea co-treated with XL147] results in increased expression of KRT6B mRNA (PMID 27935865)
- [N-nitroso-tris-chloroethylurea co-treated with Pioglitazone] results in increased expression of KRT84 mRNA (PMID 27935865)
- [N-nitroso-tris-chloroethylurea co-treated with XL147] results in increased expression of KRT84 mRNA (PMID 27935865)
- [N-nitroso-tris-chloroethylurea co-treated with Pioglitazone] results in increased expression of KRT90 mRNA (PMID 27935865)
- [N-nitroso-tris-chloroethylurea co-treated with Pioglitazone] results in decreased expression of KY mRNA (PMID 27935865)
- [N-nitroso-tris-chloroethylurea co-treated with Pioglitazone] results in decreased expression of LAMA2 mRNA (PMID 27935865)
- [N-nitroso-tris-chloroethylurea co-treated with Pioglitazone] results in decreased expression of LARP6 mRNA (PMID 27935865)
- [N-nitroso-tris-chloroethylurea co-treated with Pioglitazone] results in increased expression of LCE1F mRNA (PMID 27935865)
- [N-nitroso-tris-chloroethylurea co-treated with Pioglitazone] results in increased expression of LCE1I mRNA (PMID 27935865)
- XL147 inhibits the reaction [N-nitroso-tris-chloroethylurea results in increased expression of LETMD1 mRNA] (PMID 29891994)
- [N-nitroso-tris-chloroethylurea co-treated with Pioglitazone] results in decreased expression of LGI1 mRNA (PMID 27935865)
- [N-nitroso-tris-chloroethylurea co-treated with Pioglitazone] results in decreased expression of LHFPL4 mRNA (PMID 27935865)
- [N-nitroso-tris-chloroethylurea co-treated with XL147] results in increased expression of LILRA6 mRNA (PMID 27935865)
- [N-nitroso-tris-chloroethylurea co-treated with XL147] results in increased expression of LIN28A mRNA (PMID 27935865)
- [N-nitroso-tris-chloroethylurea co-treated with Pioglitazone] results in decreased expression of LIPF mRNA (PMID 27935865)
- [N-nitroso-tris-chloroethylurea co-treated with XL147] results in decreased expression of LIPF mRNA (PMID 27935865)
- [N-nitroso-tris-chloroethylurea co-treated with Pioglitazone] results in increased expression of LIPN mRNA (PMID 27935865)
- [N-nitroso-tris-chloroethylurea co-treated with XL147] results in increased expression of LIPN mRNA (PMID 27935865)
- [N-nitroso-tris-chloroethylurea co-treated with Pioglitazone] results in decreased expression of LMAN1L mRNA (PMID 27935865)
- [N-nitroso-tris-chloroethylurea co-treated with XL147] results in decreased expression of LMAN1L mRNA (PMID 27935865)
- [N-nitroso-tris-chloroethylurea co-treated with XL147] results in increased expression of LMNTD1 mRNA (PMID 27935865)
- XL147 inhibits the reaction [N-nitroso-tris-chloroethylurea results in increased expression of LMO4 mRNA] (PMID 29891994)
- [N-nitroso-tris-chloroethylurea co-treated with Pioglitazone] results in decreased expression of LMOD3 mRNA (PMID 27935865)
- [N-nitroso-tris-chloroethylurea co-treated with XL147] results in decreased expression of LMOD3 mRNA (PMID 27935865)
- [N-nitroso-tris-chloroethylurea co-treated with XL147] results in increased expression of LRG1 mRNA (PMID 27935865)
- [N-nitroso-tris-chloroethylurea co-treated with Pioglitazone] results in decreased expression of LRRC39 mRNA (PMID 27935865)
- [N-nitroso-tris-chloroethylurea co-treated with Pioglitazone] results in decreased expression of LRRC3B mRNA (PMID 27935865)
- [N-nitroso-tris-chloroethylurea co-treated with XL147] results in decreased expression of LRRC3B mRNA (PMID 27935865)
- [N-nitroso-tris-chloroethylurea co-treated with XL147] results in decreased expression of LRRC4B mRNA (PMID 27935865)
- [N-nitroso-tris-chloroethylurea co-treated with Pioglitazone] results in decreased expression of LRRN1 mRNA (PMID 27935865)
- [N-nitroso-tris-chloroethylurea co-treated with Pioglitazone] results in decreased expression of LRRN3 mRNA (PMID 27935865)
